labdenediol and sclareol biosynthesis

Organisms with evidence: not recorded in this copy
Source: MetaCyc

Reactions in order:
1. (13E)-8α-hydroxylabd-13-en-15-yl diphosphate + H2O => (13E)-labdene-8alpha,15-diol + diphosphate (EC 4.2.3.-; RXN18C3-50)
   enzyme: labdenediol synthase, gene not recorded (protein labdane diterpene synthase); activated by Mg2+; inhibited by EDTA
2. (13E)-8α-hydroxylabd-13-en-15-yl diphosphate + H2O => sclareol + diphosphate (EC 4.2.3.141; RXN-9454)
   enzyme: sclareol synthase, gene not recorded (protein labdane diterpene synthase); activated by Mg2+; inhibited by EDTA

Identifier: PWY18C3-18
Pathway class: Diterpenoid Biosynthesis
Part of: superpathway of glandular trichomes produced diterpenoids (tobacco)
Linked pathways: (13E)-8α-hydroxylabd-13-en-15-yl diphosphate -> cis-abienol biosynthesis
Expected taxonomic range: Solanaceae
Expected taxonomic range: Solanaceae
